BBS5: pathway-derived functional interactions
Reactome functional interaction network. Organism: Homo sapiens.

BBS5 inhibits (-) [inhibition, same complex, shared input] ARL6, SSTR3.
BBS5 is acted on by [activation] BBS10, BBS12, CCT2, CCT3, CCT4, CCT5, CCT8, MKKS, TCP1.
BBS5 is functionally linked, without direction, to [same complex, same reaction, shared input] LZTFL1.
BBS5 is functionally linked, without direction, to [same complex, shared input] BBIP1, BBS1, BBS2, BBS4, BBS7, BBS9, RAB3IP, TTC8.